BSP1, an actin filament binding protein that recruits capping protein to endocytic sites and to the cytokinetic ring
GO-CAM causal activity model. Organism: Saccharomyces cerevisiae S288C.

Activities:
1. actin filament binding, enabled by BSP1 [PMID 38088874]
   part of: protein localization to actin cortical patch (input CAP1) [PMID 38088874]
2. actin filament binding, enabled by BSP1 [PMID 38088874]
   part of: protein localization to mitotic actomyosin contractile ring (input CAP1) [PMID 38088874]
Other statements:
- BSP1 (located in actin cortical patch) [PMID 38088874]
- BSP1 (located in mitotic actomyosin contractile ring) [PMID 38088874]
- CAP1 (located in actin cortical patch) [PMID 38088874]
- CAP1 (located in mitotic actomyosin contractile ring) [PMID 38088874]

Gene products: BSP1, CAP1